Regulator: JMJD1C
Type: protein
Organism: Homo sapiens
Identifier: Q15652
Protein name: Jumonji domain-containing protein 1C

Targets:
JMJD1C down-regulates the activity of H3-3A by demethylation at Lys10. PMID 32034158
JMJD1C down-regulates the activity of H3-4 by demethylation at Lys10. PMID 32034158
JMJD1C down-regulates the activity of H3C1 by demethylation at Lys10. PMID 32034158
JMJD1C down-regulates the activity of Histone H3 (protein family) by demethylation. PMID 32034158